Organism: Burkholderia pseudomallei (strain 1710b)

Member: 7-cyano-7-deazaguanine synthase, gene queC (BURPS1710b_0355), UniProt Q3JXD3, EC 6.3.4.20
  7-carboxy-7-carbaguanine + NH4(+) + 2 ATP => 7-cyano-7-carbaguanine + 2 AMP + 2 diphosphate + 2 H(+) [RHEA:27982]
  7-carboxy-7-carbaguanine + ATP + H(+) => 7-carboxyadenylyl-7-carbaguanine + diphosphate [RHEA:85175]
  7-carboxyadenylyl-7-carbaguanine + NH4(+) => 7-amido-7-carbaguanine + AMP + 2 H(+) [RHEA:85179]
  7-amido-7-carbaguanine + ATP => 7-iminomethyladenylyl-7-carbaguanine + diphosphate [RHEA:85183]
  7-iminomethyladenylyl-7-carbaguanine => 7-cyano-7-carbaguanine + AMP + H(+) [RHEA:85187]
  Cofactors: Zn(2+)
  Function: Catalyzes the ATP-dependent conversion of 7-carboxy-7-deazaguanine (CDG) to 7-cyano-7-deazaguanine (preQ(0)).
  Evidence for the pathway: by sequence model

Pathway: 7-cyano-7-deazaguanine biosynthesis (purine metabolism) in Burkholderia pseudomallei (strain 1710b).
